TRAFs in TLR signaling pathways
The Evolving Role of TRAFs in Mediating Inflammatory Responses. Bipandeep Dhillon, et al. Front Immunol. 2019;10:104. PMC6369152, F1

TRAFs in TLR signaling pathways. (A) Domain organization of TRAF proteins. Domains shown include Ring, Zinc (Zn) finger, coiled-coil (CC; TRAF-N), and MATH (TRAF-C) (B) Plasma membrane TLRs, upon ligand binding, recruit various intracellular signaling elements including TRAF6 to activate NF-κB and MAPK pathways. TRAF1, TRAF3, TRAF4, and TRAF5 can negatively regulate this pathway by different means. (C) Following ligand binding, TLR4 translocates to the endosomal compartment and recruits TRIF and TRAF3 to induce the TBK1/IKKε/IRF3 axis, or TRAF6 to induce NF-κB and AP-1 via late phase (slower) kinetics. TLR3 and RLRs can also induce the TBK1/IKKε/IRF3 axis by recruiting TRAF3.
